Transport Outer Membrane in Escherichia coli SE11
Subsystem of iECSE_1348, a genome-scale metabolic model of Escherichia coli SE11. It holds 1 reaction and 5 genes.

reaction | equation | compartment | EC | gene rule | PMID
Salmochelin S4 Fe III transport via ton system extracellular | H+ [periplasm] + Salmochelin-S4-Fe-III [extracellular space] => H+ [cytosol] + Salmochelin-S4-Fe-III [periplasm] | several | - | (ECSE_0649 or ECSE_2422) and (ECSE_1301 and ECSE_3289 and ECSE_3290) | -

Genes: ECSE_0649, ECSE_2422, ECSE_1301, ECSE_3289, ECSE_3290